RND1: pathway-derived functional interactions
Reactome functional interaction network. Organism: Homo sapiens.

RND1 acts on [catalysis] RHOA, RHOB, RHOC, RRAS.
RND1 is acted on by [catalysis] ARHGAP10, ARHGAP26.
RND1 is functionally linked, without direction, to [same complex, shared input] ARHGAP35, ARHGAP5, ARHGEF11, ARHGEF12, FES, FRS2, FRS3, FYN, GRB7, MET, NRP1, PLEKHG5, PLXNA1, PLXNA2, PLXNA3, PLXNA4, PLXNB1, RAC1, SEMA3A, SEMA4D, STIP1, STMN2, UBXN11.
RND1 is functionally linked, without direction, to [same complex] ERBB2.